Carbon fixation in photosynthetic organisms in Gloeocapsopsis dulcis
Subsystem of Moore2023 - Gloeocapsopsis dulcis model  (BioModels MODEL2303050001), a genome-scale metabolic model of Gloeocapsopsis dulcis. It holds 20 reactions.
The model assigns no subsystems; reactions are grouped by the KEGG pathway of their KEGG reaction, so a group may be only a fragment of its pathway.

1. D-fructose-1,6-bisphosphate D-glyceraldehyde-3-phosphate-lyase (glycerone-phosphate-forming) (rxn00786_c0), EC 4.1.2.13
   D-fructose-1,6-bisphosphate <-> Glycerone-phosphate + Glyceraldehyde3-phosphate  (cytosol)
   Rhea 14732; KEGG R01068; MetaNetX MNXR99459

2. D-glyceraldehyde-3-phosphate aldose-ketose-isomerase (rxn00747_c0), EC 5.3.1.1
   Glyceraldehyde3-phosphate <-> Glycerone-phosphate  (cytosol)
   Rhea 18588; KEGG R01015; MetaNetX MNXR104918

3. Sedoheptulose 1,7-bisphosphate D-glyceraldehyde-3-phosphate-lyase (rxn01334_c0), EC 4.1.2.13, 4.1.2.-
   Sedoheptulose 1,7-bisphosphate <-> Glycerone-phosphate + D-Erythrose4-phosphate  (cytosol)
   Rhea 30170; KEGG R01829; MetaNetX MNXR99461

4. D-Fructose 6-phosphate:D-glyceraldehyde-3-phosphate glycolaldehyde transferase (rxn00785_c0), EC 2.2.1.1
   D-fructose-6-phosphate + Glyceraldehyde3-phosphate <-> D-Xylulose5-phosphate + D-Erythrose4-phosphate  (cytosol)
   Rhea 27629; KEGG R01067; MetaNetX MNXR138866

5. D-Ribulose-5-phosphate 3-epimerase (rxn01116_c0), EC 5.1.3.1
   D-Ribulose5-phosphate <-> D-Xylulose5-phosphate  (cytosol)
   Rhea 13680; KEGG R01529; MetaNetX MNXR104083

6. Sedoheptulose-7-phosphate:D-glyceraldehyde-3-phosphate glycolaldehyde transferase (rxn01200_c0), EC 2.2.1.1
   Glyceraldehyde3-phosphate + Sedoheptulose7-phosphate <-> ribose-5-phosphate + D-Xylulose5-phosphate  (cytosol)
   Rhea 10511; KEGG R01641; MetaNetX MNXR107105

7. D-ribose-5-phosphate aldose-ketose-isomerase (rxn00777_c0), EC 5.3.1.6
   ribose-5-phosphate <-> D-Ribulose5-phosphate  (cytosol)
   Rhea 14660; KEGG R01056; MetaNetX MNXR106809

8. ATP:D-ribulose-5-phosphate 1-phosphotransferase (rxn01111_c0), EC 2.7.1.19
   ATP + D-Ribulose5-phosphate -> ADP + H+ + D-Ribulose 1,5-bisphosphate  (cytosol)
   Rhea 19368; KEGG R01523; MetaNetX MNXR103217

9. 3-phospho-D-glycerate carboxy-lyase (dimerizing; D-ribulose-1,5-bisphosphate-forming) (rxn00018_c0), EC 4.1.1.39
   H2O + CO2 + D-Ribulose 1,5-bisphosphate <-> 2 H+ + 2 3-Phosphoglycerate  (cytosol)
   Rhea 23126, 23127; KEGG R00024; MetaNetX MNXR141823, MNXR103435

10. ATP:3-phospho-D-glycerate 1-phosphotransferase (rxn01100_c0), EC 2.7.2.3
   ATP + 3-Phosphoglycerate <-> ADP + 1,3-Bisphospho-D-glycerate  (cytosol)
   Rhea 14804; KEGG R01512; MetaNetX MNXR102538, MNXR141087

11. D-Glyceraldehyde-3-phosphate:NAD+ oxidoreductase(phosphorylating) (rxn00781_c0), EC 1.2.1.59, 1.2.1.12
   NAD + Phosphate + Glyceraldehyde3-phosphate <-> NADH + H+ + 1,3-Bisphospho-D-glycerate  (cytosol)
   Rhea 10303; KEGG R01061; MetaNetX MNXR100040

12. D-Glyceraldehyde-3-phosphate:NADP+ oxidoreductase(phosphorylating) (rxn00782_c0), EC 1.2.1.13, 1.2.1.59
   NADPH + H+ + 1,3-Bisphospho-D-glycerate -> NADP + Phosphate + Glyceraldehyde3-phosphate  (cytosol)
   Rhea 10298; KEGG R01063; MetaNetX MNXR100041

13. D-Xylulose 5-phosphate D-glyceraldehyde-3-phosphate-lyase (adding phosphate; acetyl-phosphate-forming) (rxn01187_c0), EC 4.1.2.22, 4.1.2.9
   Phosphate + D-Xylulose5-phosphate -> H2O + Glyceraldehyde3-phosphate + Acetylphosphate  (cytosol)
   Rhea 10469, 10471; KEGG R01621; MetaNetX MNXR107093

14. D-fructose-6-phosphate D-erythrose-4-phosphate-lyase (adding phosphate; acetyl-phosphate-forming) (rxn00548_c0), EC 4.1.2.22
   Phosphate + D-fructose-6-phosphate <-> H2O + Acetylphosphate + D-Erythrose4-phosphate  (cytosol)
   Rhea 12199; KEGG R00761; MetaNetX MNXR138987

15. (S)-malate:NAD+ oxidoreductase (rxn00248_c0), EC 1.1.1.299, 1.1.1.37
   NAD + L-Malate <-> NADH + Oxaloacetate + H+  (cytosol)
   Rhea 21435; KEGG R00342; MetaNetX MNXR101439

16. L-Aspartate:2-oxoglutarate aminotransferase (rxn00260_c0), EC 2.6.1.1
   2-Oxoglutarate + L-Aspartate <-> L-Glutamate + Oxaloacetate  (cytosol)
   Rhea 21827; KEGG R00355; MetaNetX MNXR96079

17. phosphate:oxaloacetate carboxy-lyase (adding phosphate;phosphoenolpyruvate-forming) (rxn00251_c0), EC 4.1.1.31
   Phosphate + Oxaloacetate + H+ <-> H2O + CO2 + Phosphoenolpyruvate  (cytosol)
   Rhea 23075; KEGG R00345; MetaNetX MNXR103096

18. D-Fructose-1,6-bisphosphate 1-phosphohydrolase (rxn00549_c0), EC 3.1.3.11
   H2O + D-fructose-1,6-bisphosphate -> Phosphate + D-fructose-6-phosphate  (cytosol)
   Rhea 11065, 11067; KEGG R00762; MetaNetX MNXR138346

19. (S)-Malate:NADP+ oxidoreductase(oxaloacetate-decarboxylating) (rxn00161_c0), EC 1.1.1.40
   NADP + L-Malate -> NADPH + CO2 + Pyruvate  (cytosol)
   Rhea 18256, 18254; KEGG R00216; MetaNetX MNXR101443

20. Sedoheptulose 1,7-bisphosphate 1-phosphohydrolase (rxn01345_c0), EC 3.1.3.37, 3.1.3.11
   H2O + Sedoheptulose 1,7-bisphosphate -> Phosphate + Sedoheptulose7-phosphate  (cytosol)
   Rhea 17464, 17462; KEGG R01845; MetaNetX MNXR104279